(R)-pantothenate biosynthesis in Bordetella avium (strain 197N)

Class: Cofactor biosynthesis

Sub-pathway: beta-alanine from L-aspartate
Step 1 of 1: Aspartate 1-decarboxylase, gene panD (BAV2368), UniProt Q2KY48, EC 4.1.1.11
  L-aspartate + H(+) = beta-alanine + CO2 [RHEA:19497]
  Cofactors: pyruvate
  Location: Cytoplasm
  Function: Catalyzes the pyruvoyl-dependent decarboxylation of aspartate to produce beta-alanine.
  Evidence for the pathway: by sequence model

Sub-pathway: (R)-pantothenate from (R)-pantoate and beta-alanine
Step 1 of 1: Pantothenate synthetase, gene panC (BAV3048), UniProt Q2KUK2, EC 6.3.2.1
  (R)-pantoate + beta-alanine + ATP = (R)-pantothenate + AMP + diphosphate + H(+) [RHEA:10912]
  Location: Cytoplasm
  Evidence for the pathway: by sequence model
